EC 1.1.1.210: 3beta(or 20alpha)-hydroxysteroid dehydrogenase (BRENDA)
Synonyms: 3beta,20alpha-hydroxysteroid oxidoreductase, dehydrogenase, 3beta,20alpha-hydroxy steroid, progesterone reductase
KEGG pathways: Microbial metabolism in diverse environments; Steroid hormone biosynthesis
MetaCyc pathways: backdoor pathway of androgen biosynthesis; testosterone and androsterone degradation to androstendione (aerobic)
BRENDA pathways: androgen and estrogen metabolism

Sharaf, M.A.; Sweet, F. Dual activity at an enzyme active site: 3beta,20alpha-hydroxysteroid oxidoreductase from fetal blood (1982), Biochemistry, 21, 4615-4620.
Organisms: Bos taurus
Reaction and mechanism: 5alpha-androstan-3beta,17beta-diol + NADP+ = 17beta-hydroxy-5alpha-androstan-3-one + NADPH + H+ (3beta and 20alpha substrates share the same active site)
Natural substrates and products: 17beta-hydroxy-5alpha-androstan-3-one + NADPH -> 5alpha-androstan-3beta,17beta-diol + NADP+; progesterone + NADPH -> 20alpha-hydroxy-4-pregnen-3-one + NADP+
Substrates and products: 17beta-hydoxy-5alpha-androstan-3-one + NADPH -> 5alpha-androstan-3beta,17beta-diol + NADP+
Cofactors: NADP+; NADPH
Inhibitors (-): 17beta-hydroxy-5alpha-androstan-3-one (inhibition of 20alpha-reductase activity); 19-Nortestosterone 17-bromoacetate (competitive inhibition of 3beta- and 20alpha-reductase activity, time dependent and simultaneous, complete inactivation); progesterone (inhibition of 3beta-reductase activity)
KM: 0.0025 mM for NADPH (20alpha-reductase); 0.0094 mM for NADPH (3beta-reductase)
Localisation: soluble
Source tissue: erythrocyte (fetal)
Subunits: monomer (1 * 55000, SDS-PAGE)
Molecular weight: 55000 Da (SDS-PAGE, gel filtration)
pH optimum: 5.5-6
Temperature optimum: 37 °C (assay at)
Stability: lyophilization, complete loss of activity
Storage: -20°C, purified enzyme, indefinitely stable

Chen, Q.; Nancarrow, C.D.; Sweet, F. Isolation of 3beta,20alpha-hydroxysteroid oxidoreductase from sheep fetal blood (1987), Steroids, 49, 477-496.
Organisms: Ovis aries
Reaction and mechanism: 5alpha-androstan-3beta,17beta-diol + NADP+ = 17beta-hydroxy-5alpha-androstan-3-one + NADPH + H+ (3beta and 20alpha substrates share the same active site)
Natural substrates and products: 17beta-hydroxy-5alpha-androstan-3-one + NADPH -> 5alpha-androstan-3beta,17beta-diol + NADP+; progesterone + NADPH -> 20alpha-hydroxy-4-pregnen-3-one + NADP+
Substrates and products: 17beta-hydoxy-5alpha-androstan-3-one + NADPH -> 5alpha-androstan-3beta,17beta-diol + NADP+
Cofactors: NADP+; NADPH
Inhibitors (-): 16alpha-(Bromoacetoxy)progesterone (competitive inhibition of 3beta- and 20alpha-reductase activity, time dependent and simultaneous, complete inactivation, 2-mercaptoethanol protects); 17beta-hydroxy-5alpha-androstan-3-one (inhibition of 20alpha-reductase activity); progesterone (inhibition of 3beta-reductase activity)
KM: 0.031 mM for progesterone; 0.074 mM for 17beta-hydroxy-5alpha-androstan-3-one
Specific activity: 0.0071 µmol/min/mg (20alpha-reductase activity)
Localisation: soluble
Source tissue: erythrocyte (fetal)
Subunits: monomer (1 * 36000, SDS-PAGE)
Molecular weight: 35000 Da (gel filtration); 36000 Da (1 * 36000, SDS-PAGE)
Stability: stable to bromoacetic acid; stable to ethyl bromoacetate

Chen, Q.; Rosik, L.O.; Nancarrow, C.D.; Sweet, F. Fetal lamb 3beta,20alpha-hydroxysteroid oxidoreductase: dual activity at the same active site examined by affinity labeling with 16alpha-(bromo[2-14C]acetoxy)progesterone (1989), Biochemistry, 28, 8856-8863.
Organisms: Ovis aries
Reaction and mechanism: 5alpha-androstan-3beta,17beta-diol + NADP+ = 17beta-hydroxy-5alpha-androstan-3-one + NADPH + H+ (3beta and 20alpha substrates share the same active site)
Substrates and products: 17beta-hydoxy-5alpha-androstan-3-one + NADPH -> 5alpha-androstan-3beta,17beta-diol + NADP+; progesterone + NADPH -> 20alpha-hydroxy-4-pregnen-3-one + NADP+
Cofactors: NADP+; NADPH
KM: kinetic studies
Specific activity: 0.0096 µmol/min/mg (20alpha-reductase activity)
Localisation: soluble
Source tissue: erythrocyte (fetal)
Subunits: monomer (1 * 36000, SDS-PAGE)
Molecular weight: 35000 Da (gel filtration); 36000 Da (SDS-PAGE)
Storage: -20°C, purified enzyme, indefinitely stable

Chen, Q.; Sweet, F. Identification of histidine residue in the active site of fetal lamb 3beta,20alpha-hydroxysteroid oxidoreductase (1991), Sheng Wu Hua Xue Yu Sheng Wu Wu Li Jin Zhan, 18, 113-117.
Organisms: Ovis aries
Reaction and mechanism: 5alpha-androstan-3beta,17beta-diol + NADP+ = 17beta-hydroxy-5alpha-androstan-3-one + NADPH + H+ (3beta and 20alpha substrates share the same active site)
Cofactors: NADP+; NADPH
Inhibitors (-): 5alpha-dihydrotestosterone 17-bromoacetate (competitive inhibition of 3beta- and 20alpha-reductase activity, time dependent and simultaneous, complete inactivation)
Localisation: soluble
Source tissue: erythrocyte (fetal)

Clementi, M.A.; Deis, R.P.; Telleria, C.M. Luteal 3beta-hydroxysteroid dehydrogenase and 20alpha-hydroxysteroid dehydrogenase activities in the rat corpus luteum of pseudopregnancy: effect of the deciduoma reaction (2004), Reprod. Biol. Endocrinol., 2, 22.
Organisms: Rattus norvegicus
Protein: female Wistar rats
Natural substrates and products: enzyme is involved in progesterone biosynthesis
Cofactors: NADP+
Localisation: cytoplasm (20alpha-hydroxysteroid dehydrogenase activity)
Source tissue: corpus luteum (enzyme activity during stages of pseudo-pregnancy, 20alpha-hydroxysteroid dehydrogenase activity increases from day 1 to day 12, overview)
pH optimum: 8 (assay at)
Temperature optimum: 37 °C (assay at)